# Cytochrome b (UniProt Q33995, BMDBP01456)

Organism: Bos taurus
Type: enzyme
General function: Energy production and conversion
Specific function: Component of the ubiquinol-cytochrome c reductase complex (complex III or cytochrome b-c1 complex) that is part of the mitochondrial respiratory chain. The b-c1 complex mediates electron transfer from ubiquinol to cytochrome c. Contributes to the generation of a proton gradient across the mitochondrial membrane that is then used for ATP synthesis.

## Associated metabolites
Heme